A biochemical reaction

Equation
ATP + Pantothenate <=> ADP + D-4'-Phosphopantothenate

Compounds
ATP (C00002, C10H16N5O13P3)
ADP (C00008, C10H15N5O10P2)
Pantothenate (C00864, C9H17NO5)
D-4'-Phosphopantothenate (C03492, C9H18NO8P)

Substrate-product pairs
ATP / ADP (RC00002)
Pantothenate / D-4'-Phosphopantothenate (RC00017)

Pathways
Pantothenate and CoA biosynthesis (map00770)
Metabolic pathways (map01100)
Biosynthesis of cofactors (map01240)

Modules
Coenzyme A biosynthesis, pantothenate => CoA (M00120)

The reaction described above: ATP:pantothenate 4'-phosphotransferase
KEGG reaction R03018

Enzymes
pantothenate kinase (EC 2.7.1.33)

Orthologs
type I pantothenate kinase (coaA, K00867): E. coli coaA
biotin---[acetyl-CoA-carboxylase] ligase / type III pantothenate kinase (birA-coaX, K01947)
type III pantothenate kinase (coaX, K03525)
type II pantothenate kinase (PANK1_2_3, CAB1, K09680): human PANK1, PANK4, PANK3, PANK2; budding yeast CAB1; Arabidopsis PANK1

Cross-references
RHEA: 16376
